# CaMK2

Organism: Homo sapiens
Source: iPTMnet

Substrates (phosphorylation sites) (13):
- SNCG (synuclein gamma): S124 (UniProt); PMID 10852916
- PLN (phospholamban): T17 (UniProt); PMID 16690701
- CREB1 (cAMP responsive element binding protein 1): S119 (UniProt); PMID 15733869
- KRT8 (keratin 8): S432 (UniProt); PMID 18669648
- NOX5 (NADPH oxidase 5): D475 (UniProt); D502 (UniProt); D659 (UniProt); I494 (UniProt); P498 (UniProt); PMID 21642394
- TH (tyrosine hydroxylase): S19 (UniProt); S71 (UniProt); PMID 1680128
- MAPT (microtubule associated protein tau): S733 (UniProt); PMID 16923168
- VIM (vimentin): S39 (UniProt); PMID 14762106
- SIRT1 (sirtuin 1): S661 (UniProt); PMID 19236849
- ITGB1BP1 (integrin subunit beta 1 binding protein 1): T38 (UniProt); PMID 9813144
- L1CAM (L1 cell adhesion molecule): S1181 (UniProt); PMID 8592152
- MCU (mitochondrial calcium uniporter): S57 (UniProt); S92 (UniProt); PMID 23051746
- SPR (sepiapterin reductase): S213 (UniProt); PMID 11825621
